MNXR185529: reaction in the MetaNetX namespace

Reaction: (9Z,12Z,15Z)-octadecatrienoyl-containing glycerolipid (MNXM15936) + 2 FERRICYTOCHROME-B5 (MNXM726595) + 2 H2O (WATER) = 2 FERROCYTOCHROME-B5 (MNXM726613) + O2 (MNXM735438) + Linoleoyl-[glycerolipid] (MNXM8846)
Not balanced or not checked.

The same reaction in each source database:
- ModelSEED rxn44091: O2 + 2 H+ + 2 FERROCYTOCHROME-B5 + Linoleoyl-groups = 2 H2O + Alpha-linolenoyl-groups + 2 FERRICYTOCHROME-B5
